iAF1260: Cysteine Metabolism
Organism: Escherichia coli str. K-12 substr. MG1655
13 reactions and 24 genes.

- Cys Gly + H2O -> L-Cysteine + Glycine in the cytosol. Alanyl aminopeptidase (cys-gly) (EC 3.4.11.2, 3.4.13.18, 3.4.11.23, 3.4.11.1, 3.4.13.-), encoded by pepN or pepD or pepB or pepA. Rhea 28786, 28785; KEGG R00899; MetaNetX MNXR95828.
- L-Cysteine + H2O -> Hydrogen sulfide + Ammonium + Pyruvate in the cytosol. Cysteine Desulfhydrase (EC 4.4.1.28, 4.4.1.8, 4.4.1.1), encoded by metC or tnaA. Rhea 24932, 24931; KEGG R00782; MetaNetX MNXR96994.
- O-Acetyl-L-serine + Hydrogen sulfide -> Acetate + L-Cysteine + H+ in the cytosol. Cysteine synthase (EC 2.5.1.47, 2.5.1.65), encoded by cysK or cysM. Rhea 14829, 14831; KEGG R00897; MetaNetX MNXR97007.
- D-Cysteine + H2O -> Hydrogen sulfide + Ammonium + Pyruvate in the cytosol. D-cysteine desulfhydrase (EC 4.4.1.15), encoded by dcyD. Rhea 11269, 11270; KEGG R01874; MetaNetX MNXR96992.
- 3-Sulfino-L-alanine + 2 H+ -> L-Alanine + Sulfur dioxide in the cytosol. L-cysteine sulfinic acid desulfurase (EC 4.1.1.12, 4.4.1.1), encoded by csdA. KEGG R00863; MetaNetX MNXR97008.
- Hydrogen cyanide + Mercaptopyruvate -> H+ + Pyruvate + Thiocyanate in the cytosol. 3-mercaptopyruvate sulfurtransferase (EC 2.8.1.2), encoded by sseA. Rhea 21741, 21740; KEGG R03106; MetaNetX MNXR138585.
- ATP + GTP + H2O + Sulfate -> Adenosine 5'-phosphosulfate + GDP + Phosphate + Diphosphate in the cytosol. Sulfate adenyltransferase (EC 2.7.7.4), encoded by cysD and cysN. MetaNetX MNXR104241.
- Adenosine 5'-phosphosulfate + ATP -> ADP + H+ + 3'-Phosphoadenylyl sulfate in the cytosol. Adenylyl-sulfate kinase (EC 2.7.1.25), encoded by cysC. Rhea 24155, 24152; KEGG R00509; MetaNetX MNXR95159.
- 3'-Phosphoadenylyl sulfate + Reduced thioredoxin -> 2 H+ + Adenosine 3',5'-bisphosphate + Sulfite + Oxidized thioredoxin in the cytosol. Phosphoadenylyl-sulfate reductase (thioredoxin) (EC 1.8.4.8), encoded by (cysH and trxA) or (cysH and trxC). KEGG R02021; MetaNetX MNXR102376.
- H2O + Adenosine 3',5'-bisphosphate -> AMP + Phosphate in the cytosol. 3',5'-bisphosphate nucleotidase (EC 3.1.3.7, 3.1.3.97), no gene assigned. Rhea 10041, 10040; KEGG R00188; MetaNetX MNXR96321.
- 5 H+ + 3 NADPH + Sulfite -> 3 H2O + Hydrogen sulfide + 3 NADP+ in the cytosol. Sulfite reductase (NADPH2) (EC 1.8.1.2), encoded by cysJ and cysI. Rhea 13802, 13803; KEGG R00858; MetaNetX MNXR104650.
- Glutaredoxin (reduced) + 3'-Phosphoadenylyl sulfate -> Glutaredoxin (oxidized) + 2 H+ + Adenosine 3',5'-bisphosphate + Sulfite in the cytosol. Phosphoadenylyl-sulfate reductase (glutaredoxin) (EC 1.8.4.8), encoded by (cysH and grxB) or (grxD and cysH) or (grxC and cysH) or (grxA and cysH). MetaNetX MNXR102377.
- Acetyl-CoA + L-Serine <-> O-Acetyl-L-serine + CoA in the cytosol. Serine O-acetyltransferase (EC 2.3.1.30), encoded by cysE. Rhea 24560, 24563; KEGG R00586; MetaNetX MNXR104275.

Genes: cysC, pepN, pepD, pepB, pepA, dcyD, metC, tnaA, cysK, cysM, csdA, sseA, cysH, trxA, trxC, grxB, grxD, grxC, grxA, cysD, cysN, cysE, cysJ, cysI